YNCG0016C (SGD:S000006554)
GO-CAM causal activity model. Organism: Saccharomyces cerevisiae S288C.

Annotated activities:
- YNCG0016C acts in translational elongation [PMID 9023104]
- YNCG0016C has triplet codon-amino acid adaptor activity [PMID 9023104]
Other statements:
- YNCG0016C (located in cytosol) [PMID 9023104]